Ortholog: cag pathogenicity island protein 15
KEGG ortholog K12100
Symbol: cag15

Pathways:
- Epithelial cell signaling in Helicobacter pylori infection (map05120)

Modules:
- Helicobacter pylori pathogenicity signature, cagA pathogenicity island (M00564)

Functional classification:
- KEGG Orthology (KO) > Brite Hierarchies > Protein families: signaling and cellular processes > Secretion system
- Secretion system > Type IV secretion system > Cag pathogenicity island (PAI) protein

Cross-references:
- TC: 3.A.7.12.1

References:
- Kutter S et al. Protein subassemblies of the Helicobacter pylori Cag type IV secretion system revealed by localization and interaction studies. J Bacteriol 190:2161-71 (2008) doi:10.1128/JB.01341-07
- Fischer W et al. Systematic mutagenesis of the Helicobacter pylori cag pathogenicity island: essential genes for CagA translocation in host cells and induction of interleukin-8. Mol Microbiol 42:1337-48 (2001) doi:10.1046/j.1365-2958.2001.02714.x
